# Itpr3
Organism: Mus musculus
Protein name: Inositol 1,4,5-trisphosphate-gated calcium channel ITPR3

Receptors in cell-cell communication lists:
1. Gpr162 (Probable G protein-coupled receptor 162): listed by Cain 2020
2. ITPR3R2: listed by Cain 2020
3. ITPR3RC: listed by Cain 2020